# 5-deoxyleucopelargonidin:NADP+ 4-oxidoreductase
KEGG reaction R07998

[Equation]
5-Deoxyleucopelargonidin + NADP+ <=> Garbanzol + NADPH + H+

[Compounds]
* NADPH (C00005, C21H30N7O17P3)
* NADP+ (C00006, C21H29N7O17P3)
* H+ (C00080, H)
* Garbanzol (C09751, C15H12O5)
* 5-Deoxyleucopelargonidin (C16415, C15H14O5)

[Substrate-product pairs]
* NADPH / NADP+ (RC00001)
* Garbanzol / 5-Deoxyleucopelargonidin (RC00235)

[Pathways]
* Flavonoid biosynthesis (map00941)

[Enzymes]
* dihydroflavonol 4-reductase (EC 1.1.1.219)

[Orthologs]
* bifunctional dihydroflavonol 4-reductase/flavanone 4-reductase (DFR, K13082): Arabidopsis DFR
